EC 3.4.22.B5: CPB protease (BRENDA) (part 3 of 3)
Reaction: good cleavage of the Arg-Phe bond. The best substrate ortho-aminobenzoyl-KLR-/-FSKQ-(N-(2,4-dinitrophenyl)-ethylenediamine) is also well hydrolyzed by cathepsin L, however the best inhibitor of the parasite enzyme ortho-aminobenzoyl-KLRFSKQ-(N-(2,4-dinitrophenyl)-ethylenediamine) has low affinity to cathepsin L

Noormehr, H.; Zavaran Hosseini, A.; Soudi, S.; Beyzay, F. Enhancement of Th1 immune response against Leishmania cysteine peptidase A, B by PLGA nanoparticle (2018), Int. Immunopharmacol., 59, 97-105 .
Organisms: Leishmania major
Application: medicine (coupling of CPB and CPA to nanoparticles in combination with coupling of poly D,L-lactide-co-glycolic acid enhances Th1 immune response. Immunization of mice leads to significant induction of nitric oxide production by peritoneal macrophages and increase in splenocyte IFN-gamma production)

Santos, D.A.; de Souza Costa, M.G.; Alves, C.R.; Caffarena, E.R. Structural and dynamic insights into the C-terminal extension of cysteine proteinase B from Leishmania amazonensis (2016), J. Mol. Graph. Model., 70, 30-39 .
Organisms: Leishmania amazonensis
Function: physiological function (upon processing from its zymogen form, a release of the immunomodulatory CPB C-terminal extension (cyspep) into the cytoplasm of the macrophage takes place. Molecular models show a prevalence of beta-sheets in the cyspep protein. The formation of new strands, along with a rapid disruption of helical content, is observed)

Santos-de-Souza, R.; Souza-Silva, F.; de Albuquerque-Melo, B.C.; Ribeiro-Guimaraes, M.L.; de Castro Cortes, L.M.; Pereira, B.A.S.; Silva-Almeida, M.; Cysne-Finkelstein, L.; de Oliveira Junior, F.O.R.; Pereira, M.C.S.; Alves, C.R. Insights into the tracking of the cysteine proteinase B COOH-terminal polypeptide of Leishmania (Leishmania) amazonensis by surface plasmon resonance (2019), Parasitol. Res., 118, 1249-1259 .
Organisms: Leishmania amazonensis
Function: physiological function amastigotes and promastigotes release the C-terminal fragment Cyspep into the extracellular environment, but only promastigotes release this polypeptide as Pro-CPB
Localisation: soluble
Source tissue: amastigote; promastigote

Casgrain, P.A.; Martel, C.; McMaster, W.R.; Mottram, J.C.; Olivier, M.; Descoteaux, A. Cysteine peptidase B regulates Leishmania mexicana virulence through the modulation of GP63 expression (2016), PLoS Pathog., 12, e1005658 .
Organisms: Leishmania mexicana, Leishmania mexicana M379
Protein: LMCPB (P36400) [Leishmania mexicana, Leishmania mexicana M379]
Function: physiological function (in a CPB-deficient mutant, both SNARE proteins VAMP3 and VAMP8 are down-modulated in a CPB-dependent manner. Expression of the virulence-associated GPI-anchored metalloprotease GP63 is inhibited in the absence of CPB. Expression of GP63 in the CPB-deficient mutant is sufficient to down-modulate VAMP3 and VAMP8. Episomal expression of GP63 enables the CPB-deficient mutant to establish infection in macrophages) [Leishmania mexicana]